MNXR196408: 8-demethyl-8-(2,3-dimethoxy-alpha-L-rhamnosyl)-tetracenomycin-C 4'-O-methyltransferase

Reaction: S-adenosyl-L-homocysteine (MNXM1102167) + 12-demethyl-elloramycin (MNXM1368175) + H(+) (MNXM1) = S-adenosyl-L-methionine (MNXM1363767) + 8-demethyl-8-(2,3-O-dimethyl-alpha-L-rhamnosyl)-tetracenomycin C (MNXM1368159)
Mass and charge balanced.
EC numbers: 2.1.1.307 (8-demethyl-8-(2,3-dimethoxy-alpha-L-rhamnosyl)-tetracenomycin-C 4'-O-methyltransferase)

The same reaction in each source database:
- ModelSEED rxn41852: S-Adenosyl-L-methionine + 8-demethyl-8-(2,3-O-dimethyl-alpha-L-rhamnosyl)-tetracenomycin C = S-Adenosyl-homocysteine + H+ + 12-demethyl-elloramycin
